# LIPA
Organism: Homo sapiens

Complexes listed under this subunit:
- Cholesterol_byLIPA: LIPA x2 [CellChatDB, CellPhoneDB, PDB; PDB:6v7n]